Pathway figure: Aryl hydrocarbon receptor (AhR) signaling pathway and tryptophan-indoleamine 2,3-dioxygenase (IDO)-AhR axis
Paper: Indole Propionic Acid, an Unusual Antibiotic Produced by the Gut Microbiota, With Anti-inflammatory and Antioxidant Properties. Dereje Abate Negatu, et al. Front Microbiol. 2020;11:575586. PMC7652848, F2
Text mining of the figure suggests these Homo sapiens genes: AIP, AHR, ARNT

Caption: Aryl hydrocarbon receptor (AhR) signaling pathway and tryptophan-indoleamine 2,3-dioxygenase (IDO)-AhR axis. (A) AhR (red) is localized in the cytosol of human cells in complex with other proteins. Upon activation by ligands (e.g., tryptophan metabolites), AhR is released from the complex and binds its partner, the AhR nuclear translocator (ARNT) in the nucleus. The complex of AhR and ARNT binds upstream of target genes and enhances the expression of anti-inflammatory (green) and “antimycobacterial” cytokines (orange). AIP, AhR-interacting protein; p23, chaperone; HSP90, 90kDa heat shock protein. (B) Tryptophan-IDO-AhR axis in inflammation.
